A diagram showing the steps in the C4 NAD-malic enzyme-subtype pathway
The Roles of Organic Acids in C4 Photosynthesis. Martha Ludwig. Front Plant Sci. 2016;7:647. PMC4868847, F3

A diagram showing the steps in the C4 NAD-malic enzyme-subtype pathway. In mesophyll (M) cells, PEP is carboxylated by PEPC using the CO2 group from bicarbonate (HCO3-), which was produced from the hydration of atmospheric CO2 by CA. The resulting OAA is transaminated to Asp by Asp aminotransferase (AST). In the mitochondria (blue oval) of BS cells, OAA is generated from Asp by a mitochondrial AST, and then reduced to malate by NAD-malate dehydrogenase (NAD-MDH). Malate is decarboxylated by NAD-malic enzyme (NAD-ME), and the released CO2 diffuses into the BS chloroplast (green oval), where it is fixed by the PCR cycle. The pyruvate resulting from the decarboxylation reaction is converted to alanine (Ala) by Ala aminotransferase (ALT) in the BS cytosol. The Ala is transaminated back to pyruvate by ALT activity in the M cytosol. PPDK activity in M chloroplasts converts pyruvate to PEP.
